2-methoxybenzoic acid
Mus musculus, Comparative Toxicogenomics Database, MeSH C081914

2-methoxybenzoic acid results in decreased activity of protein:
- Ptgs2 (PMID 12538810)

Interactions in context:
- 2-methoxybenzoic acid inhibits the reaction [PTGS2 protein results in increased metabolism of Arachidonic Acid] (PMID 12538810)

Effects on cell and tissue processes:
- [tris(chloroethyl)phosphate affects benzoate metabolic process] which results in increased abundance of 2-methoxybenzoic acid, in Liver (PMID 35780845)
